# mitochondrial tryparedoxin peroxidase, trypanosomatid typical 2-Cys peroxiredoxin
KEGG ortholog K11186
Symbol: MTRYP
EC: 1.11.1.-

## Reactions catalysed
Tryparedoxin + ROOH <=> Tryparedoxin disulfide + H2O + ROH (R08360)
Trypanothione + ROOH <=> Trypanothione disulfide + H2O + ROH (R08362)

## Pathways
Glutathione metabolism (map00480)
Metabolic pathways (map01100)

## Cross-references
GO: 0051920

## References
Krauth-Siegel RL et al. The parasite-specific trypanothione metabolism of trypanosoma and leishmania. Biol Chem 384:539-49 (2003) doi:10.1515/BC.2003.062
